Reaction: 3,5,7,9,11,13,15,17,19-Nonaoxo-eicosanoyl-[acp] <=> 7,12-Decaketide intermediate 1 + H2O
KEGG reaction R09268

[Equation]
3,5,7,9,11,13,15,17,19-Nonaoxo-eicosanoyl-[acp] <=> 7,12-Decaketide intermediate 1 + H2O

[Compounds]
* H2O (C00001, H2O)
* 3,5,7,9,11,13,15,17,19-Nonaoxo-eicosanoyl-[acp] (C12354, C20H21O10SR)
* 7,12-Decaketide intermediate 1 (C18336, C20H19O9SR)

[Substrate-product pairs]
* 3,5,7,9,11,13,15,17,19-Nonaoxo-eicosanoyl-[acp] / 7,12-Decaketide intermediate 1 (RC02547)

[Pathways]
* Biosynthesis of type II polyketide backbone (map01056)
* Metabolic pathways (map01100)
* Biosynthesis of secondary metabolites (map01110)

[Modules]
* Type II polyketide backbone biosynthesis, acyl-CoA + malonyl-CoA => polyketide (M00778)

[Enzymes]
* (EC 4.2.1.-)

[Orthologs]
* C7-C12 aromatase (ARO/CYC) (mtmQ, K15885)
